Protein: PACS2 (phosphofurin acidic cluster sorting protein 2)
Species: Homo sapiens
Database: PhosphoSitePlus regulatory sites
UniProt: Q86VP3

Modified sites with a known effect (4):
- S207 phosphorylation: EEEYESFsSEQEASD | function: intracellular localization | PMID 37523531
- S208 phosphorylation: EEYESFSsEQEASDD | function: intracellular localization | PMID 37523531
- S213 phosphorylation: FSSEQEAsDDAVQGQ | function: intracellular localization | PMID 37523531
- S437 phosphorylation: GRRGRSTsLKERQAA | process: chromatin organization, altered | note: mitochondria-associated ER membrane integrity | PMID 23852728
